Left side:
- 2-deoxy-2,3-dehydro-N-acetylneuraminate: CHEBI:229229; formula C11H16NO8, charge -1; SMILES CC(=O)N[C@H]1[C@H]([C@H](O)[C@H](O)CO)OC(C(=O)[O-])=C[C@@H]1O
- H2O [water]: CHEBI:15377; formula H2O, charge 0; SMILES O
Right side:
- N-acetyl-alpha-neuraminate [N-acetyl-α-neuraminate]: CHEBI:58770; formula C11H18NO9, charge -1; SMILES CC(=O)N[C@H]1[C@H]([C@H](O)[C@H](O)CO)O[C@@](O)(C(=O)[O-])C[C@@H]1O
Reaction SMILES (left to right): [H][C@@]1([C@H](O)[C@H](O)CO)OC(C(=O)[O-])=C[C@H](O)[C@H]1NC(C)=O.[H]O[H]>>[H][C@@]1([C@H](O)[C@H](O)CO)O[C@@](O)(C(=O)[O-])C[C@H](O)[C@H]1NC(C)=O
Status: approved, chemically balanced.

Enzymes curated in Swiss-Prot (1 proteins, 1 organisms):
- Escherichia coli (strain K12): nanY, 2,7-anhydro-N-acetylneuraminate hydratase (P39353; experimental; PMID:32542330)

Literature: PMID:32542330

These participants make up RHEA:78523: 2-deoxy-2,3-dehydro-N-acetylneuraminate + H2O = N-acetyl-alpha-neuraminate
Cross-references: EcoCyc RXN0-7368; MetaCyc RXN0-7368
